Organism: Homo sapiens
Source: UniProt family, family

Members (2):
- INPP5D, INPPL1

Category: Inositol 1,4,5-trisphosphate 5-phosphatase